Automatic matches of the figure's words to Homo sapiens gene names (unchecked): UGP2, GPI, GAPDH, CS, OGDH, GLUL

Caption: Biosynthetic pathway of flavor in fresh C.heterophylla × C.avellana. Significantly altered metabolites and genes of the tasting-related pathways in the C.heterophylla × C.avellana cultivar metabolic map. Metabolites with significantly increased, decreased, and unchanged content between YZ and B21 are outlined in red, green, and blue, respectively. Up-regulated, down-regulated and up-down-regulated genes are colored in red, green and blue, respectively. Solid arrows indicate one enzymatic reaction
Paper: Primary metabolomics and transcriptomic techniques were used to explore the regulatory mechanisms that may influence the flavor characteristics of fresh Corylus heterophylla × Corylus avellana
. Minmin Lu, et al. Front Plant Sci. 2024;15(NA). PMC11821611, F4
Pathway figure: Biosynthetic pathway of flavor in fresh C
